# Cytidine deaminase (cdd, b2143, UniProt P0ABF6); also called Cytidine aminohydrolase, CDA

Organism: Escherichia coli K-12 MG1655
EC: 3.5.4.5
Location: Cytoplasmic
General function: Involved in zinc ion binding
Specific function: This enzyme scavenge exogenous and endogenous cytidine and 2'-deoxycytidine for UMP synthesis

## Reactions
Water + Cytidine => Ammonia + Uridine (R01878; PMID 22102590)
5'-Deoxy-5-fluorocytidine + Water <=> 5'-Deoxy-5-fluorouridine + Ammonia

## Pathways
Pyrimidine metabolism (PW000942); Pyrimidine ribonucleosides degradtion (PW002024); pyrimidine deoxyribonucleosides degradation (PW002063); pyrimidine ribonucleosides degradation (PW002104); salvage pathways of pyrimidine deoxyribonucleotides (PW002061)

## Metabolites
Ammonia; Ammonium; Cytidine; Deoxycytidine; Deoxyuridine; Hydrogen ion; Uridine; Water

## Gene Ontology
Function: binding; catalytic activity; cation binding; cytidine deaminase activity; hydrolase activity; hydrolase activity, acting on carbon-nitrogen (but not peptide) bonds; hydrolase activity, acting on carbon-nitrogen (but not peptide) bonds, in cyclic amidines; ion binding; metal ion binding; transition metal ion binding; zinc ion binding
Process: cellular nitrogen compound metabolic process; cytidine metabolic process; metabolic process; nitrogen compound metabolic process; nucleobase, nucleoside and nucleotide metabolic process; nucleobase, nucleoside, nucleotide and nucleic acid metabolic process; nucleoside metabolic process; pyrimidine nucleoside metabolic process; pyrimidine ribonucleoside metabolic process

## References
PMID 8289286, PMID 9278503, PMID 2692708, PMID 8899705, PMID 16738553, PMID 8506346, PMID 8550448, PMID 2575702, PMID 8634261, PMID 9125497, PMID 1567863